ZMYND15 (Homo sapiens): relations recorded in Comparative Toxicogenomics Database
This database curates links between chemicals and genes. Its gene-to-gene pairs are inferred by rule, often only because both genes are linked to the same chemical, so the cited papers may not show a direct effect.

ZMYND15 has its expression controlled by TGFB1 [PMID 30165855].
ZMYND15 is affected by 17beta-estradiol [PMID 30165855, 31614463]; Licochalcone B [PMID 33647349]; benzo[a]pyrene [PMID 23735875, 27901495, 32234424]; benzo[e]pyrene [PMID 30157460]; cyclosporin A [PMID 27989131]; ethylparaben [PMID 37690743]; kojic acid [PMID 16595896]; methapyrilene [PMID 30157460]; ozone [PMID 35430440]; paracetamol [PMID 29067470].